Compound: Swertisin
KEGG compound C17835

Properties:
Formula: C22H22O10
Exact mass: 446.1213
Mol weight: 446.4041

Classification:
Lipids > PK  Polyketides > PK12 Flavonoids > PK1211 Flavones and Flavonols
Glycosides > C-glycosides

Cross-references:
CAS: 6991-10-2
PubChem: 163311841
ChEBI: 131838
LIPIDMAPS: LMPK12110972
KNApSAcK: C00006125
